SEC12 (SGD:S000005309)
GO-CAM causal activity model. Organism: Saccharomyces cerevisiae S288C.

Annotated activities:
- SEC12 has guanyl-nucleotide exchange factor activity [PMID 8583945]
- SEC12 acts in COPII vesicle coat assembly [PMID 8377826]
Other statements:
- SEC12 (located in Golgi apparatus) [PMID 3047151]
- SEC12 (located in endoplasmic reticulum) [PMID 8707815]